A mathematical model (Drosophila melanogaster)

Compartments: Drosophilia (size 1); cytoplasm (size 1) GO:0005737; nucleus (size 1) GO:0005634

Species
- EmptySet [Drosophilia]: initial 0; fixed
- Clk-Cyc_cyt [cytoplasm]: symbol CCc; initial 0.3; UniProt O61735 Clk; UniProt O61734 cyc
- Clk-Cyc_nuc [nucleus]: symbol CCn; initial 0.4; UniProt O61734 cyc; UniProt O61735 Clk
- Clk_cyt [cytoplasm]: symbol Clkc; initial 0.2; UniProt O61735 Clk
- Clk_mRNA [cytoplasm]: symbol Clkm; initial 0.1; CHEBI:33699; KEGG C00046
- Per_cyt [cytoplasm]: symbol Perc; initial 0.6; UniProt P07663 per
- Per_mRNA [cytoplasm]: symbol Perm; initial 0.5; CHEBI:33699; KEGG C00046
- Per-Tim_cyt [cytoplasm]: symbol PTc; initial 0.9; UniProt P07663 per; UniProt P49021 tim
- Per-Tim_nuc [nucleus]: symbol PTn; initial 1; UniProt P07663 per; UniProt P49021 tim
- Tim_cyt [cytoplasm]: symbol Timc; initial 0.8; UniProt P49021 tim
- Tim_mRNA [cytoplasm]: symbol Timm; initial 0.7; CHEBI:33699; KEGG C00046
- Cyc_cyt [cytoplasm]: symbol species_0000012; initial 1; fixed; UniProt O61734 cyc
- Dbt_cyt [cytoplasm]: symbol species_0000013; initial 1; fixed; UniProt O76324 dco

Reactions
1. Per transcription: EmptySet [Drosophilia] => Per_mRNA [cytoplasm]
   modifiers: Clk-Cyc_nuc [nucleus] (raises the rate), Per-Tim_nuc [nucleus] (lowers the rate)
   rate = compartment_0000003 * (c1 + (B1 + (CCn / A1)^a) * s1 / (1 + B1 + (CCn / A1)^a + (PTn / r1)^r))
   with a = 1, A1 = 0.45, B1 = 0, c1 (C1) = 0, r1 (R1) = 1.02, s1 (S1) = 1.45, r = 4
   GO:0006355, GO:0009299
2. non-specific Per mRNA degradation: Per_mRNA [cytoplasm] => EmptySet [Drosophilia]
   rate = compartment_0000003 * D0 * Perm
   with D0 = 0.012
   GO:0006402
3. Tim transcription: EmptySet [Drosophilia] => Tim_mRNA [cytoplasm]
   modifiers: Clk-Cyc_nuc [nucleus] (raises the rate), Per-Tim_nuc [nucleus] (lowers the rate)
   rate = compartment_0000003 * (c2 + (B2 + (CCn / A2)^a) * s3 / (1 + B2 + (CCn / A2)^a + (PTn / r2)^r))
   with a = 1, A2 = 0.45, B2 = 0, c2 (C2) = 0, r2 (R2) = 1.02, s3 (S3) = 1.45, r = 4
   GO:0009299, GO:0006355
4. non-specific Tim mRNA degradation: Tim_mRNA [cytoplasm] => EmptySet [Drosophilia]
   rate = Drosophilia * D0 * Timm
   with D0 = 0.012
   GO:0006402
5. Clk transcription: EmptySet [Drosophilia] => Clk_mRNA [cytoplasm]
   modifiers: Per-Tim_nuc [nucleus] (raises the rate), Clk-Cyc_nuc [nucleus] (lowers the rate)
   rate = compartment_0000003 * (c3 + (B3 + (PTn / A3)^a) * s5 / (1 + B3 + (PTn / A3)^a + (CCn / r3)^r))
   with a = 1, A3 = 0.8, B3 = 0.6, c3 (C3) = 0, r3 (R3) = 0.89, s5 (S5) = 1.63, r = 4
   GO:0009299, GO:0006355
6. non-specific Clk mRNA degradation: Clk_mRNA [cytoplasm] => EmptySet [Drosophilia]
   rate = Drosophilia * Clkm * D0
   with D0 = 0.012
   GO:0006402
7. Clk-Cyc nuclear import: Clk-Cyc_cyt [cytoplasm] => Clk-Cyc_nuc [nucleus]
   rate = compartment_0000003 * CCc * T3 / (k3 + CCc)
   with k3 (K3) = 2, T3 = 1.63
   GO:0006606
8. Clk-Cyc nuclear export: Clk-Cyc_nuc [nucleus] => Clk-Cyc_cyt [cytoplasm]
   rate = compartment_0000002 * CCn * T4 / (k4 + CCn)
   with k4 = 2, T4 = 0.52
   GO:0006611
9. Per-Tim nuclear export: Per-Tim_nuc [nucleus] => Per-Tim_cyt [cytoplasm]
   rate = compartment_0000002 * PTn * T2 / (k2 + PTn)
   with k2 (K2) = 2, T2 = 0.72
   GO:0006611
10. Per-Tim nuclear import: Per-Tim_cyt [cytoplasm] => Per-Tim_nuc [nucleus]
   rate = compartment_0000003 * PTc * T1 / (k1 + PTc)
   with k1 (K1) = 2, T1 = 1.73
   GO:0006606
11. Clk Cyc equilibrium: Cyc_cyt [cytoplasm] + Clk_cyt [cytoplasm] <=> Clk-Cyc_cyt [cytoplasm]
   rate = compartment_0000003 * (Clkc * v3 * species_0000012 - parameter_0000073 * CCc)
   with v3 (V3) = 1.63, parameter_0000073 (V4) = 1.63
   GO:0006461
12. Per Tim equilibrium: Per_cyt [cytoplasm] + Tim_cyt [cytoplasm] <=> Per-Tim_cyt [cytoplasm]
   rate = compartment_0000003 * (Perc * Timc * v1 - parameter_0000072 * PTc)
   with v1 (V1) = 1.45, parameter_0000072 (V2) = 1.45
   GO:0006461
13. Tim translation: EmptySet [Drosophilia] => Tim_cyt [cytoplasm]
   modifier: Tim_mRNA [cytoplasm] (raises the rate)
   rate = compartment_0000003 * s4 * Timm
   with s4 (S4) = 0.48
   GO:0006412
14. Clk translation: EmptySet [Drosophilia] => Clk_cyt [cytoplasm]
   modifier: Clk_mRNA [cytoplasm] (raises the rate)
   rate = compartment_0000003 * Clkm * s6
   with s6 (S6) = 0.47
   GO:0006412
15. Per translation: EmptySet [Drosophilia] => Per_cyt [cytoplasm]
   modifier: Per_mRNA [cytoplasm] (raises the rate)
   rate = compartment_0000003 * s2 * Perm
   with s2 (S2) = 0.48
   GO:0006412
16. non-specific Per_cyt degradation: Per_cyt [cytoplasm] => EmptySet [Drosophilia]
   rate = Drosophilia * D0 * Perc
   with D0 = 0.012
   GO:0030163
17. non-specific Per-Tim_cyt degradation: Per-Tim_cyt [cytoplasm] => EmptySet [Drosophilia]
   rate = compartment_0000003 * D0 * PTc
   with D0 = 0.012
   GO:0030163
18. non-specific Per-Tim_nuc degradation: Per-Tim_nuc [nucleus] => EmptySet [Drosophilia]
   rate = compartment_0000002 * D0 * PTn
   with D0 = 0.012
   GO:0030163
19. non-specific Clk-Cyc_cyt degradation: Clk-Cyc_cyt [cytoplasm] => EmptySet [Drosophilia]
   rate = compartment_0000003 * CCc * D0
   with D0 = 0.012
   GO:0030163
20. non-specific Clk_cyt degradation: Clk_cyt [cytoplasm] => EmptySet [Drosophilia]
   rate = compartment_0000003 * Clkc * D0
   with D0 = 0.012
   GO:0030163
21. non-specific Clk-Cyc_nuc degradation: Clk-Cyc_nuc [nucleus] => EmptySet [Drosophilia]
   rate = compartment_0000002 * CCn * D0
   with D0 = 0.012
   GO:0030163
22. non-specific Tim_cyt degradation: Tim_cyt [cytoplasm] => EmptySet [Drosophilia]
   rate = compartment_0000003 * D0 * Timc
   with D0 = 0.012
   GO:0030163
23. Per mRNA degradation: Per_mRNA [cytoplasm] => EmptySet [Drosophilia]
   rate = compartment_0000003 * D1 * Perm / (L1 + Perm)
   with D1 = 0.94, L1 = 0.3
   GO:0006402
24. Dbt regulated Per_cyt degradation: Per_cyt [cytoplasm] => EmptySet [Drosophilia]
   modifier: Dbt_cyt [cytoplasm] (raises the rate)
   rate = compartment_0000003 * D2 * species_0000013 * Perc / (L2 + Perc)
   with D2 = 0.44, L2 = 0.2
   GO:0030163
25. Tim mRNA degradation: Tim_mRNA [cytoplasm] => EmptySet [Drosophilia]
   rate = compartment_0000003 * D3 * Timm / (L3 + Timm)
   with D3 = 0.94, L3 = 0.3
   GO:0006402
26. Tim_cyt degradation: Tim_cyt [cytoplasm] => EmptySet [Drosophilia]
   rate = compartment_0000003 * D4 * Timc / (L4 + Timc)
   with D4 = 0.44, L4 = 0.2
   GO:0030163
27. Per-Tim_cyt degradation: Per-Tim_cyt [cytoplasm] => EmptySet [Drosophilia]
   rate = compartment_0000003 * D5 * PTc / (L5 + PTc)
   with D5 = 0.44, L5 = 0.2
   GO:0030163
28. Per-Tim_nuc degradation: Per-Tim_nuc [nucleus] => EmptySet [Drosophilia]
   rate = compartment_0000002 * D6 * PTn / (L6 + PTn)
   with D6 = 0.29, L6 = 0.2
   GO:0030163
29. Clk mRNA degradation: Clk_mRNA [cytoplasm] => EmptySet [Drosophilia]
   rate = compartment_0000003 * Clkm * D7 / (Clkm + L7)
   with D7 = 0.54, L7 = 0.13
   GO:0006402
30. Clk_cyt degradation: Clk_cyt [cytoplasm] => EmptySet [Drosophilia]
   rate = compartment_0000003 * Clkc * D8 / (Clkc + L8)
   with D8 = 0.6, L8 = 0.2
   GO:0030163
31. Clk-Cyc_cyt degradation: Clk-Cyc_cyt [cytoplasm] => EmptySet [Drosophilia]
   rate = compartment_0000003 * CCc * D9 / (CCc + L9)
   with D9 = 0.6, L9 = 0.2
   GO:0030163
32. Reaction37: Clk-Cyc_nuc [nucleus] => EmptySet [Drosophilia]
   rate = compartment_0000002 * CCn * D10 / (CCn + L10)
   with D10 = 0.3, L10 = 0.2
   GO:0030163

This is Ueda2001_CircClock (BioModels BIOMD0000000022).

Organism: Drosophila melanogaster
Publication: PMID 11403560
Annotated as: KEGG dme04710, GO:0042752

Bruce Shapiro: Generated by Cellerator Version 1.0 update 3.0303 using Mathematica 4.1 for Microsoft Windows (June 13, 2001), April 2, 2003 16:49:13, using (PC,x86, Microsoft Windows,WindowsNT,Windows)
Bruce Shapiro: Corrected 29 March 2005
Nicolas Le Novère: Added Dbt and Cyc species, and the corresponding reactions. 23 April 2005